Target: IMP3
Organism: Homo sapiens
Identifier: Q9NV31
Protein name: U3 small nucleolar ribonucleoprotein protein IMP3

Regulation collected from pathway and interaction resources:
- MPHOSPH10 (U3 small nucleolar ribonucleoprotein protein MPP10) activates IMP3 [HINT, HPRD, IntAct, SIGNOR; PMID 12655004, 33961781, 35271311, 28813493]
- AR (Androgen receptor) regulates transcription of IMP3 [HTRIdb; PMID 20610535]
- FOXP3 (Forkhead box protein P3) regulates transcription of IMP3 [HTRIdb; PMID 20554955]
- Binding partners, no direction known: LPXN [HPRD, SPIKE; PMID 16189514]; MCC [HINT, HuRI, IntAct; PMID 33961781, 32296183]; USHBP1 [HuRI, IntAct; PMID 25416956, 32296183]; ZYX [HuRI, IntAct; PMID 25416956, 29892012, 31515488, 32296183]

Intercellular roles and location: intracellular